FDPS: pathway-derived functional interactions
Reactome functional interaction network. Organism: Homo sapiens.

FDPS is acted on by [expression control] CEBPA, SREBF1, SREBF2.